Organism: Mus musculus
Source: iPTMnet
Note: the organism is that of the substrates

Substrates (phosphorylation sites) (2):
- Rapgef2 (Rap guanine nucleotide exchange factor (GEF) 2): S1022 (UniProt); PMID 19144319
- Snca (synuclein, alpha): S129 (UniProt); PMID 19004816

Enzyme: PLK2
